Pathway figure: Polyol pathway
Paper: Collateral Glucose-Utlizing Pathwaya in Diabetic Polyneuropathy. Hiroki Mizukami, et al. Int J Mol Sci. 2021 Jan;22(1):94. PMC7796340, F2
Possible Homo sapiens genes, matched automatically to the figure's text: SLC2A1, AR, SDHB, PRKCA, PRKCE, PRKCG, PRKCH, PRKCQ, PRKCB, PRKCD, PRKCI, PRKCZ, PRKD3

Caption: Polyol pathway. Excess glucose is metabolized by the polyol pathway into sorbitol in a reaction catalyzed by aldose reductase. Activation of this pathway elicits oxidative stress, intraneuronal ischemia, and increased intracellular osmotic stress. This pathway also connects with the PKC pathway and glycation. AR, aldose reductase; Glut, glucose transporter; GSH, glutathione; GSSG, glutathione disulfide; NAD(H), nicotinamide adenine dinucleotide; NADP(H), nicotinamide adenine dinucleotide phosphate; PKC, protein kinase C; SDH, sorbitol dehydrogenase; TCA cycle, tricarboxylic acid cycle.
